Organism: Homo sapiens

Regulation collected from pathway and interaction resources:
- AR (Androgen receptor) regulates transcription of [this gene product] [HTRIdb; PMID 20610535]
- ATF6 (Cyclic AMP-dependent transcription factor ATF-6 alpha) induces transcription of [this gene product] [TFactS; PMID 14559994]
- hsa-miR-1-3p targets the mRNA of [this gene product] [miRTarBase, miRecords; PMID 33416075, 15685193]
- hsa-let-7b-5p targets the mRNA of [this gene product] [miRTarBase; PMID 32534478]
- hsa-miR-204-5p targets the mRNA of [this gene product] [miRTarBase; PMID 21282569]
- Binding partners, no direction known: KCNF1 [HuRI, IntAct; PMID 32296183]

Intercellular roles and location: intracellular, transmembrane

Target: SERP1
Identifier: Q9Y6X1
Protein name: Stress-associated endoplasmic reticulum protein 1